# Raffinose
KEGG glycan G00249
Also called: (Fruf)1 (Gal)1 (Glc)1

Properties
  Mass: 504.4
  Composition: (Fruf)1 (Gal)1 (Glc)1

Comment
  Same as: C00492
